ADPRM (Homo sapiens): relations recorded in Comparative Toxicogenomics Database
Gene-to-gene relations here were derived automatically, often by joining two papers through a shared chemical. They need not mean that one gene acts on the other.

ADPRM has its state changed by AQP7 [PMID 11972053, 32406909]; AQP9 [PMID 11972053, 19341753, 32406909]; AS3MT [PMID 28537708, 32406909]; CTSL [PMID 23968587, 32406909]; GSTO1 [PMID 16930657, 32406909]; PNP [PMID 12928150, 19248796, 32406909]; SLCO1B1 [PMID 16479312, 32406909].
ADPRM is affected by 17beta-hydroxy-5alpha-androstan-3-one [PMID 29581250]; 2,2',4,4'-Tetrabromodiphenyl ether [PMID 19095052]; Arsenic [PMID 25304211]; CH-223191 [PMID 29704546]; Copper [PMID 20971185]; N(alpha)-methyl-L-tryptophan [PMID 31054353]; aflatoxin B1 [PMID 27153756]; arsenite(3-) [PMID 32406909]; atrazine [PMID 22378314]; cyclosporin A [PMID 20106945, 25562108, 27989131]; decabromodiphenyl ether [PMID 24834073]; enzalutamide [PMID 29581250]; leflunomide [PMID 24136188, 28988120]; methyl methanesulfonate [PMID 23649840, 26011545]; paracetamol [PMID 21420995]; quercetin [PMID 21632981]; sodium arsenite [PMID 28595984, 34032870, 36209798]; temozolomide [PMID 31758290]; tunicamycin [PMID 22378314]; urethane [PMID 28818685]; valproic acid [PMID 23179753, 24935251, 37505509].
ADPRM is in a complex with G3BP1.